Pathway figure: Comparative Genomics of Natural Killer Cell Receptor Gene Clusters
Paper: Comparative Genomics of Natural Killer Cell Receptor Gene Clusters. James Kelley, et al. PLoS Genet. 2005 Aug;1(2):e27. PMC1193534, Figure 1
Possible Homo sapiens genes, matched automatically to the figure's text: KIR3DS1, KIR2DL1, CD4, PTEN, SRC, AKT1, PTPN6, ITPKB, LCP2, GRB2, SHC1, VAV1, DAG1, LAT

Caption: This figure shows the association of NK receptors with MHC class I molecules and portions of the resulting signaling pathway, as described in the text. “Src Kinase” represents various kinases capable of participating in this interaction, such as Syk and ZAP70. SHP2 (PTPN11) is used in place of SHP1 (PTPN6) in some circumstances, such as associating with KIR2DL4. Symbols show the continuation of the pathway where arrows are not drawn. −, negatively charged residue; +, positively charged residue; AKT1, v-akt murine thymoma viral oncogene homolog 1 (also called RAC); DAG1, dystroglycan 1; FcɛRI-γ, receptor for Fc fragment of IgE, high affinity I, gamma polypeptide; GRB2, growth factor receptor-bound protein 2; INPP5D, inositol polyphosphate-5-phosphatase, 145kDa (also called SHIP); ITPKB, inositol 1,4,5-trisphosphate 3-kinase B (also called IP3KB); LAT, linker for activation of T cells; LCP2, lymphocyte cytosolic protein 2 (also called SLP76); P, phosphate group; PAK1, p21/Cdc42/Rac1-activated kinase 1 (STE20 homolog, yeast); PIK3CG, phosphoinositide-3-kinase, catalytic, gamma polypeptide (also called phosphatidylinositol 3-kinase); PLCG1, phospholipase C, gamma 1; PTEN, phosphatase and tensin homolog; PTPN6, protein tyrosine phosphatase, nonreceptor type 6 (also called SHP1); RAF, raf protein; RAS, rat sarcoma viral oncogene homolog; SH3BP2, SH3 domain–binding protein 2; SHC1, SHC (SH2 domain–containing) transforming protein 1; SOS1, son of sevenless homolog 1; VAV1, vav 1 oncogene; YINM, tyrosine-containing motif (YINM).
